CDC5L (CDC5 cell division cycle 5-like (S. pombe))
Signalling relations curated in SPIKE. Organism: Homo sapiens.

- Interacts with: CCDC136 (Y2H) [PMID 17043677]; PLRG1 (Y2H) [PMID 17145710, 17353931]; YWHAZ (Y2H) [PMID 17145710]; YWHAG (Y2H) [PMID 15324660, 17145710]; CDKN1A (IP) [PMID 15232106, 16189514]; PPFIA2 (Y2H) [PMID 17145710]; PPM1D [PMID 11101529]; HOOK1 (Y2H) [PMID 17145710]; SF3A2 [PMID 17332742]; ORC2 (IP) [PMID 16189514]; ORC1 (IP) [PMID 16189514]; CRNKL1 (Y2H) [PMID 17043677, 17145710]; BICRAL (Y2H) [PMID 17145710]; MYT1L (Y2H) [PMID 17145710]; PPP1R13B (Y2H) [PMID 17043677, 17145710]; SLC25A2 [PMID 15232106]; MCM10 (IP) [PMID 15232106, 16189514]; SPTBN1 (Y2H) [PMID 17043677, 17145710]; RTCA (Y2H) [PMID 17145710]; AKAP9 (Y2H) [PMID 17043677, 17145710]; PPP1R8 (IP) [PMID 10827081, 16189514]; KANSL1 (Y2H) [PMID 17145710]; SLC25A15 [PMID 15232106]; SNX6 (IP) [PMID 16713569]; PDE4DIP (Y2H) [PMID 17043677, 17145710]
- Interacts with: KDM1A (Y2H) [PMID 17043677, 17145710]; MCM5 (IP) [PMID 16189514]; MCM3 (IP) [PMID 15232106, 16189514]; MCM4 (Y2H) [PMID 15232106, 17145710]; IFT54 (Y2H) [PMID 17043677, 17145710]; DISC1 (Y2H) [PMID 17043677, 17145710]; ZNF451 (Y2H) [PMID 17043677, 17145710]; GSE1 (Y2H) [PMID 17043677, 17145710]; KIF5B (Y2H) [PMID 17043677, 17145710]; KIF3C (Y2H) [PMID 17145710]